Organism: Homo sapiens

Regulation collected from pathway and interaction resources:
GLI1 (Transcription activator GLI1) activates [this gene product] [ACSN, SPIKE; PMID 11001584, 11274345, 16054035, 16396903, 16406505, 16880536, 17000779, 17439715, 18813803, 19190345, 19219074, 20107231, 8545107, 21059263]
GSK3B (Glycogen synthase kinase-3 beta) inhibits [this gene product] [ACSN, Kinexus, PhosphoSite, RLIMS-P, SIGNOR, Wang, iPTMnet; PMID 10385618, 10486203, 11124803, 11152665, 12459251, 12615961, 12969793, 14536078, 16039586, 16732330, 18167338, 19757160, 20537194, 17486076]
CDKN1A (Cyclin-dependent kinase inhibitor 1) inhibits [this gene product] [HINT, HPRD, HuRI, IntAct, Lit-BM-17, SPIKE, Wang; PMID 16765349, 30217970, 33961781, 8756624, 16189514, 25241761, 25416956, 27107012, 31515488, 32296183, 15169570, 23443559, 26186194]
CDK4 (Cyclin-dependent kinase 4) acts on [this gene product] [Cui2007, DIP, HINT, HPRD, HuRI, IntAct, NetPath, PhosphoPoint, SPIKE, Wang; PMID 9325318, 11291051, 11896535, 25910212, 30217970, 33961781, 9447971, 27107012, 31515488, 32296183, 10477583, 16189514]
EP300 (Histone acetyltransferase p300) activates [this gene product] [ACSN, Wang; PMID 15576399, 16039586, 17143292, 17306568, 17666529, 19619488, 19623618, 21151179, 21285352, 22290435, 22761862, 23343194]
JUN (Transcription factor Jun) activates [this gene product] [ACSN, Wang; PMID 11274345, 16054035, 16396903, 16406505, 16880536, 17000779, 17439715, 18813803, 19190345, 19219074, 20107231, 8545107]
MYC (Myc proto-oncogene protein) activates [this gene product] [ACSN, SPIKE, Wang; PMID 12584560, 15121849, 15814658, 16908182, 17558397, 17873522, 2006410, 20551172, 21406394, 8425218, 11602341]
CTNNB1 (Catenin beta-1) inhibits (majority of sources) or activates [this gene product] [ACSN, Wang; PMID 16039586, 17143292, 17666529, 18974774, 19619488, 19623618, 21285352, 22290435, 22761862, 23343194]
LEF1 (Lymphoid enhancer-binding factor 1) inhibits (majority of sources) or activates [this gene product] [ACSN, Wang; PMID 16039586, 17143292, 17666529, 18974774, 19619488, 19623618, 21285352, 22290435, 22761862, 23343194]
MAX (Protein max) activates [this gene product] [ACSN, Wang; PMID 12584560, 15121849, 15814658, 16908182, 17558397, 17873522, 2006410, 20551172, 21406394, 8425218]
TCF7 (Transcription factor 7) inhibits (majority of sources) or activates [this gene product] [ACSN, Wang; PMID 16039586, 17143292, 17666529, 18974774, 19619488, 19623618, 21285352, 22290435, 22761862, 23343194]
TCF7L1 (Transcription factor 7-like 1) inhibits (majority of sources) or activates [this gene product] [ACSN, Wang; PMID 16039586, 17143292, 17666529, 18974774, 19619488, 19623618, 21285352, 22290435, 22761862, 23343194]
TCF7L2 (Transcription factor 7-like 2) inhibits (majority of sources) or activates [this gene product] [ACSN, Wang; PMID 16039586, 17143292, 17666529, 18974774, 19619488, 19623618, 21285352, 22290435, 22761862, 23343194]
CDK5 (Cyclin-dependent kinase 5) acts on [this gene product] [BioGRID, HINT, HPRD, HuRI, IntAct, PhosphoPoint, SPIKE; PMID 9422379, 26871637, 32707033, 33961781, 25416956, 27107012, 32296183, 16189514]
CDK6 (Cyclin-dependent kinase 6) acts on [this gene product] [HINT, NetPath, PhosphoPoint, SPIKE, Wang; PMID 30217970, 33961781, 9447971, 10477583, 16713569]
CDKN1B (Cyclin-dependent kinase inhibitor 1B) inhibits [this gene product] [HINT, HPRD, IntAct, SPIKE, Wang; PMID 25910212, 33961781, 16189514]
CDKN2A (Tumor suppressor ARF) inhibits [this gene product] [HINT, Wang; PMID 11900540, 15065884]
CDKN2A (Cyclin-dependent kinase inhibitor 2A) inhibits [this gene product] [HINT, Wang; PMID 11900540, 15065884]
MAPK14 (Mitogen-activated protein kinase 14) inhibits [this gene product] [Kinexus, PhosphoSite, SPIKE, iPTMnet; PMID 17486076, 27843138]
CUL1+RBX1+SKP1 complex inhibits [this gene product] [SIGNOR; PMID 22323446]
FBXL2 (F-box/LRR-repeat protein 2) inhibits [this gene product] [SIGNOR; PMID 22323446]
FOXM1 (Forkhead box protein M1) acts on [this gene product] [SPIKE; PMID 16955137]
TLX1 (T-cell leukemia homeobox protein 1) acts on [this gene product] [SPIKE; PMID 16407851]
Signalling regulators without a cited paper, each activates [this gene product]: BCL6, CREBBP, E2F1, EGF, ELK1, KAT2A, KAT5, LDB1, MAPK1, NFIB, NMI, PITX2, SP1, SPI1, STAT1, STAT2, STAT3, STAT4, STAT5A, STAT5B, STAT6, SUPT3H, SUPT7L, TAF10, TAF12, TAF9, TFDP1, TRRAP [Wang]
Signalling regulators without a cited paper, each inhibits [this gene product]: CDKN1C, CDKN2B, CDKN2C, CDKN2D, PCNA [Wang]
MYC (Myc proto-oncogene protein) induces transcription of [this gene product] [DoRothEA-A, ExTRI, KEGG, RegNetwork, SIGNOR, TFactS, TRED, TRRUST, DoRothEA confidence A; PMID 10508165, 10956386, 11060032, 11264343, 11511535, 14519204, 14660677, 15988028, 20857481, 21790895, 7526316, 9339900]
BCL6 (B-cell lymphoma 6 protein) represses transcription of [this gene product] [ExTRI, GEREDB, HOCOMOCO, JASPAR, NTNU.Curated, ReMap, TRRUST, DoRothEA confidence A; PMID 15509806, 17392284, 18648506, 19337254, 22723377]
STAT5A (Signal transducer and activator of transcription 5A) activates (majority of sources) or inhibits [this gene product] [ExTRI, HOCOMOCO, KEGG, RegNetwork, TFactS, TRED, TRRUST, DoRothEA confidence A; PMID 11160217, 12586844, 14660677, 15509806, 22723377]
MAF (Transcription factor Maf) induces transcription of [this gene product] [ExTRI, Pavlidis2021, TRRUST, DoRothEA confidence D; PMID 14998494, 15755896, 17875808, 21163924]
FOXL2 (Forkhead box protein L2) represses transcription of [this gene product] [ExTRI, GEREDB, SIGNOR, TRRUST, DoRothEA confidence D; PMID 19917504, 21862621, 22847492]
SP1 (Transcription factor Sp1) induces transcription of [this gene product] [ExTRI, RegNetwork, TRED, TRRUST, DoRothEA confidence A; PMID 11160217, 19753117, 9339900]
CREB1 (Cyclic AMP-responsive element-binding protein 1) represses transcription of [this gene product] [ExTRI, NTNU.Curated; PMID 16301994, 17043650]
FOXO1 (Forkhead box protein O1) represses transcription of [this gene product] [ExTRI, KEGG, NTNU.Curated, TFactS, DoRothEA confidence A; PMID 12391153, 15613482]
FOXO3 (Forkhead box protein O3) represses transcription of [this gene product] [ExTRI, KEGG, NTNU.Curated, TFactS, TRRUST, DoRothEA confidence A; PMID 12391153, 15509806]
GATA4 (Transcription factor GATA-4) induces transcription of [this gene product] [ExTRI, NTNU.Curated, TRRUST, DoRothEA confidence D; PMID 18591257, 24416423]
RELA (Transcription factor p65) induces transcription of [this gene product] [TRRUST, DoRothEA confidence D; PMID 18504428, 21790895]
SMAD3 (SMAD family member 3) induces transcription of [this gene product] [ARACNe-GTEx, ExTRI, NTNU.Curated, TRRUST, DoRothEA confidence A; PMID 16055503, 24416423]
STAT3 (Signal transducer and activator of transcription 3) induces transcription of [this gene product] [ExTRI, KEGG, NTNU.Curated, TRRUST, DoRothEA confidence A; PMID 12147685, 24287565]
STAT5B (Signal transducer and activator of transcription 5B) induces transcription of [this gene product] [ExTRI, TFactS; PMID 11160217, 12586844]
ABL1 (Tyrosine-protein kinase ABL1) induces transcription of [this gene product] [TRRUST; PMID 15509806]
ASCL1 (Achaete-scute homolog 1) induces transcription of [this gene product] [ExTRI, NTNU.Curated; PMID 19208763]
BACH1 (Transcription regulator protein BACH1) induces transcription of [this gene product] [GOA; PMID 21555518]
EGR1 (Early growth response protein 1) induces transcription of [this gene product] [TRRUST, DoRothEA confidence D; PMID 20590664]
ELF5 (ETS-related transcription factor Elf-5) represses transcription of [this gene product] [ExTRI, NTNU.Curated; PMID 20831799]
ETV4 (ETS translocation variant 4) induces transcription of [this gene product] [ExTRI, NTNU.Curated, TRRUST, DoRothEA confidence D; PMID 9339900]
FOXP3 (Forkhead box protein P3) regulates transcription of [this gene product] [HTRIdb; PMID 20554955]
GLI1 (Transcription activator GLI1) induces transcription of [this gene product] [KEGG, TFactS, DoRothEA confidence A; PMID 11719506]
HDAC1 (Histone deacetylase 1) represses transcription of [this gene product] [TRRUST; PMID 11511535]
IRF9 (Interferon regulatory factor 9) represses transcription of [this gene product] [ExTRI, TRRUST, DoRothEA confidence D; PMID 15362048]
JUN (Transcription factor Jun) induces transcription of [this gene product] [ExTRI, KEGG, RegNetwork, TRED, DoRothEA confidence A; PMID 20498046]
KLF4 (Krueppel-like factor 4) induces transcription of [this gene product] [ExTRI, NTNU.Curated; PMID 17878366]
MAFB (Transcription factor MafB) induces transcription of [this gene product] [TRRUST, DoRothEA confidence D; PMID 15755896]
MYBL2 (Myb-related protein B) induces transcription of [this gene product] [ExTRI, NTNU.Curated; PMID 20857481]
MYCN (N-myc proto-oncogene protein) induces transcription of [this gene product] [ExTRI, NTNU.Curated; PMID 19208763]
NANOG (Homeobox protein NANOG) induces transcription of [this gene product] [NTNU.Curated; PMID 22378194]
NFKB1 (Nuclear factor NF-kappa-B p105 subunit) induces transcription of [this gene product] [ReMap, RegNetwork, TRED, TRRUST, DoRothEA confidence A; PMID 21790895]
NFKB2 (Nuclear factor NF-kappa-B p100 subunit) induces transcription of [this gene product] [ARACNe-GTEx, ReMap, TRRUST, DoRothEA confidence A; PMID 18504428]
NFYA (Nuclear transcription factor Y subunit alpha) induces transcription of [this gene product] [TRRUST, DoRothEA confidence D; PMID 9339900]
NFYB (Nuclear transcription factor Y subunit beta) induces transcription of [this gene product] [TRRUST, DoRothEA confidence D; PMID 9339900]
NFYC (Nuclear transcription factor Y subunit gamma) induces transcription of [this gene product] [TRRUST, DoRothEA confidence D; PMID 9339900]
RUNX1 (Runt-related transcription factor 1) induces transcription of [this gene product] [TRRUST, DoRothEA confidence D; PMID 19379567]
TCF3 (Transcription factor E2-alpha) induces transcription of [this gene product] [ExTRI, NTNU.Curated, ReMap, DoRothEA confidence D; PMID 11509675]
TRRAP (Transformation/transcription domain-associated protein) induces transcription of [this gene product] [TRRUST; PMID 11511535]
USF1 (Upstream stimulatory factor 1) induces transcription of [this gene product] [ExTRI, NTNU.Curated, RegNetwork, TRED, DoRothEA confidence D; PMID 14660677]
USF2 (Upstream stimulatory factor 2) induces transcription of [this gene product] [ExTRI, NTNU.Curated, RegNetwork, TRED, DoRothEA confidence D; PMID 14660677]
Transcription factors without a cited paper, each regulates transcription of [this gene product]: FOXM1 [TFe, DoRothEA confidence A]; STAT1 [HOCOMOCO, JASPAR, KEGG, PAZAR, DoRothEA confidence A]; STAT4 [ARACNe-GTEx, JASPAR, KEGG, DoRothEA confidence B]; TCF7, TEAD2 [KEGG, ReMap, DoRothEA confidence B]
Transcription factors without a cited paper, each induces transcription of [this gene product]: KAT5+MYC+TRRAP [KEGG-MEDICUS]
hsa-let-7a targets the mRNA of [this gene product] [miRTarBase; PMID 20418948, 26393798]
hsa-let-7b-5p targets the mRNA of [this gene product] [miRTarBase; PMID 17699775, 23482325]
hsa-miR-206 targets the mRNA of [this gene product] [miRTarBase; PMID 23348698, 23466356]
hsa-miR-29a-3p targets the mRNA of [this gene product] [miRTarBase; PMID 24076586, 24130168]
hsa-miR-29b targets the mRNA of [this gene product] [miRTarBase; PMID 24130168, 26393798]
hsa-miR-302b targets the mRNA of [this gene product] [miRTarBase, miRecords, ncRDeathDB; PMID 18930031, 21878650]
hsa-miR-106b targets the mRNA of [this gene product] [miRTarBase; PMID 21283765]
hsa-miR-124-3p targets the mRNA of [this gene product] [miRTarBase; PMID 23404119]
hsa-miR-154 targets the mRNA of [this gene product] [miRTarBase; PMID 23428540]
hsa-miR-15a-5p targets the mRNA of [this gene product] [miR2Disease, miRTarBase; PMID 19549910]
hsa-miR-16 targets the mRNA of [this gene product] [miRTarBase; PMID 26393798]
hsa-miR-17-5p targets the mRNA of [this gene product] [miRTarBase; PMID 21283765]
hsa-miR-182-5p targets the mRNA of [this gene product] [miRTarBase; PMID 22848417]
hsa-miR-191 targets the mRNA of [this gene product] [miRTarBase; PMID 23505378]
hsa-miR-20;hsa-miR-20a targets the mRNA of [this gene product] [miRTarBase; PMID 21283765]
hsa-miR-26a-5p targets the mRNA of [this gene product] [miR2Disease, miRTarBase; PMID 19524505]
hsa-miR-26b-5p targets the mRNA of [this gene product] [miRTarBase; PMID 34096637]
hsa-miR-29c targets the mRNA of [this gene product] [miRTarBase; PMID 24130168]
hsa-miR-302b-5p targets the mRNA of [this gene product] [ncRDeathDB; PMID 21878650]
hsa-miR-302d targets the mRNA of [this gene product] [miRTarBase, miRecords; PMID 21062975]
hsa-miR-30c targets the mRNA of [this gene product] [miRTarBase; PMID 23318178]
hsa-miR-340-5p targets the mRNA of [this gene product] [miRTarBase; PMID 25817794]
hsa-miR-497 targets the mRNA of [this gene product] [ncRDeathDB; PMID 21878650]
hsa-miR-497-3p targets the mRNA of [this gene product] [ncRDeathDB; PMID 21878650]
hsa-miR-574-3p targets the mRNA of [this gene product] [miRTarBase; PMID 31729531]
hsa-miR-603 targets the mRNA of [this gene product] [miRTarBase; PMID 23384558]
hsa-miR-93 targets the mRNA of [this gene product] [miRTarBase; PMID 35306579]
Small molecules without a cited paper, each acts on [this gene product]: 44631912, 451668, 46220502, 5330286 [CancerDrugsDB]
Phosphorylation at Thr280 by GSK3B [KEA, PhosphoSite, RLIMS-P, SIGNOR; PMID 17486076]; MAPK14 [KEA, PhosphoSite; PMID 17486076]
Binding partners, no direction known: CDK2 [HINT, IntAct, Lit-BM-17; PMID 33961781, 9840943, 26186194, 9178893]; PCGF2 [DOMINO, HPRD, Lit-BM-17, SPIKE; PMID 16182291]

Intercellular roles and location: intracellular
NetPath pathways: B cell receptor (BCR)

Target: CCND2
Identifier: P30279
Protein name: G1/S-specific cyclin-D2